# tert-amyl alcohol desaturase
EC 1.14.19.48
Class: Oxidoreductases > Acting on paired donors, with incorporation or reduction of molecular oxygen > With oxidation of a pair of donors resulting in the reduction of O2 to two molecules of water
Systematic name: tert-amyl alcohol,NADPH:oxygen oxidoreductase (1,2-dehydrogenating)
Also called: mdpJK (gene names)

Reaction:
  tert-amyl alcohol + NADPH + H+ + O2 = isoprenyl alcohol + NADP+ + 2 H2O

Reactions in KEGG:
  tert-Amyl alcohol + NADPH + H+ + Oxygen <=> Isoprenyl alcohol + NADP+ + 2 H2O (R11477)

Substrates:
  tert-amyl alcohol; NADPH; H+; O2

Products:
  isoprenyl alcohol; NADP+; H2O

Comment:
  The enzyme, characterized from the bacterium Aquincola tertiaricarbonis, is a Rieske nonheme mononuclear iron oxygenase. It can also act, with lower efficiency, on butan-2-ol, converting it to but-1-en-3-ol. Depending on the substrate, the enzyme also catalyses EC 1.14.13.229, tert-butanol monooxygenase.

Orthologs:
  tert-butyl alcohol monooxygenase / tert-amyl alcohol desaturase (mdpJ, K21323)

History:
  EC 1.14.19.48 created 2016

References:
  Schafer F et al. Synthesis of short-chain diols and unsaturated alcohols from secondary alcohol substrates by the Rieske nonheme mononuclear iron oxygenase MdpJ. Appl Environ Microbiol 78:6280-4 (2012) PMID:22752178
  Schuster J et al. Bacterial degradation of tert-amyl alcohol proceeds via hemiterpene 2-methyl-3-buten-2-ol by employing the tertiary alcohol desaturase function of the Rieske nonheme mononuclear iron oxygenase MdpJ. J Bacteriol 194:972-81 (2012) PMID:22194447
